Ammonia Recycling
Source: PathBank, through Pathway Commons. Organism: Homo sapiens.
These relations were computed from reaction records, so a cited paper may support only one of the underlying steps.

Network:
AMT catalyses a step that precedes the step catalysed by CPS1 [PMID 10347186, 12853138, 15355973]; DLD.
AQP8 catalyses a step that precedes the step catalysed by CPS1.
ASNS catalyses a step that precedes the step catalysed by ASRGL1 [PMID 2564390, 19839645].
ASRGL1 catalyses a step that precedes the step catalysed by AQP8, HAL; ASNS [PMID 2564390, 19839645, 22861376, 22891768, 24768817].
DLD catalyses a step that precedes the step catalysed by GLDC.
GLDC catalyses a step that precedes the step catalysed by AMT; CPS1 [PMID 10347186, 12853138, 15355973].
GLS2 catalyses a step that precedes the step catalysed by CPS1 [PMID 3214421, 6249820, 10620514, 11015561]; GLUD1 [PMID 429360, 3214421, 10620514, 11015561, 11903050, 12054821].
GLUD1 catalyses a step that precedes the step catalysed by CPS1, DLD.
HAL catalyses a step that precedes the step catalysed by AQP8, ASRGL1.
SDS catalyses a step that precedes the step catalysed by AQP8, ASRGL1, HAL.
water is consumed under control of CPS1, GLS2, GLUD1.
Each of ATP, carbon dioxide is consumed under control of CPS1.
glycine is consumed under control of GLDC [PMID 15355973].
NAD(+) is consumed under control of DLD, GLUD1.
L-histidine is consumed under control of HAL [PMID 8530107].
L-glutamic acid is consumed under control of ASNS, GLUD1.
adenosine 5'-monophosphate is consumed under control of ASNS.
ammonia is consumed under control of ASRGL1, CPS1, HAL.
Each of 8-[(Aminomethyl)sulfanyl]-6-sulfanyloctanoic acid, 5,6,7,8-tetrahydrofolic acid is consumed under control of AMT.
L-aspartic acid is consumed under control of ASNS, ASRGL1.
L-serine is consumed under control of SDS [PMID 2674117].
L-asparagine is consumed under control of ASNS; ASRGL1 [PMID 11984834].
dihydrolipoic acid is consumed under control of DLD.
L-glutamine is consumed under control of ASNS [PMID 2564390, 2886907]; GLS2.
(R)-lipoic acid is consumed under control of GLDC.
trans-urocanic acid is consumed under control of HAL.
water is used to produce 2-oxoglutaric acid, ADP, L-glutamic acid, NADH, ammonia, carbamoyl phosphate, phosphoric acid.
ATP is used to produce ADP, L-glutamine, carbamoyl phosphate, phosphate(3-), phosphoric acid.
Each of glycine, (R)-lipoic acid is used to produce 8-[(Aminomethyl)sulfanyl]-6-sulfanyloctanoic acid, carbon dioxide.
NAD(+) is used to produce (R)-lipoic acid, 2-oxoglutaric acid, NADH, ammonia.
L-histidine is used to produce ammonia, trans-urocanic acid.
L-glutamic acid is used to produce 2-oxoglutaric acid, ADP, ATP, L-aspartic acid, L-glutamine, NADH, ammonia, phosphate(3-).
adenosine 5'-monophosphate is used to produce ATP, L-aspartic acid, L-glutamine.
ammonia is used to produce ADP, L-asparagine, L-glutamine, L-histidine, carbamoyl phosphate, phosphate(3-), phosphoric acid.
carbon dioxide is used to produce ADP, carbamoyl phosphate, phosphoric acid.
Each of 8-[(Aminomethyl)sulfanyl]-6-sulfanyloctanoic acid, 5,6,7,8-tetrahydrofolic acid is used to produce (6R)-5,10-methylenetetrahydrofolate(2-), ammonia, dihydrolipoic acid.
L-aspartic acid is used to produce L-asparagine, L-glutamic acid, adenosine 5'-monophosphate.
L-serine is used to produce ammonia, pyruvic acid.
L-asparagine is used to produce ATP, L-aspartic acid, L-glutamine, ammonia.
dihydrolipoic acid is used to produce (R)-lipoic acid, NADH.
L-glutamine is used to produce L-glutamic acid, ammonia; adenosine 5'-monophosphate [PMID 911815, 1874447, 1998498, 2176490, 2564390, 2785919 and 25 more]; L-asparagine [PMID 2564390, 2886907].
trans-urocanic acid is used to produce L-histidine.
AMT controls production of (6R)-5,10-methylenetetrahydrofolate(2-) [PMID 15355973]; ammonia [PMID 6469978]; dihydrolipoic acid.
ASNS controls production of L-aspartic acid, L-glutamic acid, L-glutamine; L-asparagine, adenosine 5'-monophosphate [PMID 2564390, 2886907].
ASRGL1 controls production of L-asparagine, L-aspartic acid, ammonia.
CPS1 controls production of ADP, carbamoyl phosphate, phosphoric acid.
DLD controls production of (R)-lipoic acid, NADH.
GLDC controls production of 8-[(Aminomethyl)sulfanyl]-6-sulfanyloctanoic acid, carbon dioxide.
GLS2 controls production of L-glutamic acid; ammonia [PMID 17267261].
GLUD1 controls production of 2-oxoglutaric acid, NADH, ammonia.
HAL controls production of L-histidine, ammonia; trans-urocanic acid [PMID 15806399].
SDS controls production of ammonia, pyruvic acid.
water reacts with ATP, L-glutamic acid, L-glutamine, NAD(+), ammonia; carbon dioxide [PMID 7011879, 7574487, 7672338, 10677517, 10938543, 11101628 and 10 more].
ATP reacts with L-glutamic acid, ammonia, carbon dioxide.
glycine reacts with (R)-lipoic acid.
NAD(+) reacts with L-glutamic acid, dihydrolipoic acid.
L-glutamic acid reacts with L-asparagine, adenosine 5'-monophosphate, ammonia, diphosphate(4-).
adenosine 5'-monophosphate reacts with L-asparagine, diphosphate(4-).
ammonia reacts with L-aspartic acid, carbon dioxide, trans-urocanic acid.
8-[(Aminomethyl)sulfanyl]-6-sulfanyloctanoic acid reacts with 5,6,7,8-tetrahydrofolic acid.
L-aspartic acid reacts with L-glutamine.
L-asparagine reacts with diphosphate(4-).
AQP8 controls transport of the chemical ammonia.

Genes (11): AMT, AQP8, ASNS, ASRGL1, CPS1, DLD, GLDC, GLS2, GLUD1, HAL, SDS
Small molecules (27): (6R)-5,10-methylenetetrahydrofolate(2-); (R)-lipoic acid; 2-oxoglutaric acid; 5,6,7,8-tetrahydrofolic acid; 8-[(Aminomethyl)sulfanyl]-6-sulfanyloctanoic acid; ADP; ATP; L-asparagine; L-aspartic acid; L-glutamic acid; L-glutamine; L-histidine; L-serine; NAD(+); NADH; adenosine 5'-monophosphate; ammonia; carbamoyl phosphate; carbon dioxide; dihydrolipoic acid; diphosphate(4-); glycine; phosphate(3-); phosphoric acid; pyruvic acid; trans-urocanic acid; water